LRAT (Lecithin retinol acyltransferase, Q9BGL2), Bos taurus

Lipid metabolism enzyme curated in SwissLipids (SLP:000001895). Curated reactions: 1.

1. 1,2-dihexadecanoyl-sn-glycero-3-phosphocholine + all-trans-retinol => Lysophosphatidylcholine (16:0) + all-trans-retinyl palmitate (RHEA:43905)